MNXR100283: Glucokinase

Reaction: beta-D-glucose 6-phosphate + H(+) + ADP = D-glucose + ATP
Mass and charge balanced.
Compounds:
- beta-D-glucose 6-phosphate (MNXM1105856; chebi:58247), C6H11O9P, charge -2, SMILES O=P([O-])([O-])OC[C@H]1O[C@@H](O)[C@H](O)[C@@H](O)[C@@H]1O
- H(+) (MNXM1; mnx:PROTON), H, charge 1, SMILES [H+]
- ADP (MNXM40333; chebi:456216), C10H12N5O10P2, charge -3, SMILES NC1=NC=NC2=C1N=CN2[C@@H]1O[C@H](COP(=O)([O-])OP(=O)([O-])[O-])[C@@H](O)[C@H]1O
- D-glucose (MNXM1364061; chebi:4167), C6H12O6, charge 0, SMILES OC[C@H]1OC(O)[C@H](O)[C@@H](O)[C@@H]1O
- ATP (MNXM3; chebi:30616), C10H12N5O13P3, charge -4, SMILES NC1=NC=NC2=C1N=CN2[C@@H]1O[C@H](COP(=O)([O-])OP(=O)([O-])OP(=O)([O-])[O-])[C@@H](O)[C@H]1O
EC numbers: 2.7.1.2 (glucokinase)

The same reaction in each source database:
- BiGG GLUK (Glucokinase): ADP C10H12N5O10P2 + H+ + Beta D glucose 6 phosphate C6H11O9P = ATP C10H12N5O13P3 + D-Glucose
- ModelSEED rxn09502 (Glucokinase; GLUK): ATP + D-Glucose = ADP + H+ + beta-D-Glucose 6-phosphate
